A KEGG ortholog group

[Reactions catalysed]
* 2-Hydroxy-2,4-pentadienoate + Succinate <=> 2-Hydroxy-6-oxonona-2,4-diene-1,9-dioate + H2O (R02603)
* 2-Hydroxy-6-ketononatrienedioate + H2O <=> 2-Hydroxy-2,4-pentadienoate + Fumarate (R06789)

[Pathways]
* Phenylalanine metabolism (map00360)
* Metabolic pathways (map01100)
* Microbial metabolism in diverse environments (map01120)
* Degradation of aromatic compounds (map01220)

[Modules]
* Trans-cinnamate degradation, trans-cinnamate => acetyl-CoA (M00545)

[Functional classification]
* Enzymes > 3. Hydrolases > 3.7  Acting on carbon-carbon bonds > 3.7.1  In ketonic substances > 3.7.1.14  this ortholog

Name of this ortholog: 2-hydroxy-6-oxonona-2,4-dienedioate hydrolase
KEGG ortholog K05714
Symbol: mhpC
EC: 3.7.1.14

[Genes in model organisms]
* Escherichia coli K-12 MG1655: mhpC

[Cross-references]
* RN: R02603 R06789
* COG: COG0596
* GO: 0018771 0052823

[References]
* Ferrandez A et al. Genetic characterization and expression in heterologous hosts of the 3-(3-hydroxyphenyl)propionate catabolic pathway of Escherichia coli K-12. J Bacteriol 179:2573-81 (1997) PMID:9098055
